Compound: Heliotridine
KEGG compound C10321

[Properties]
  Formula: C8H13NO2
  Exact mass: 155.0946
  Mol weight: 155.19

[Classification]
  Phytochemical compounds > Alkaloids > Alkaloids derived from ornithine > Pyrrolizidine alkaloids

[Cross-references]
  CAS: 520-63-8
  PubChem: 12507
  KNApSAcK: C00002089
  NIKKAJI: J1.576H
